MNXR193819: reaction in the MetaNetX namespace

Reaction: dimethylarsinous acid + H(+) + glutathione = (2S)-2-amino-5-[[(2R)-1-(carboxymethylamino)-3-(dimethylarsinothio)-1-oxopropan-2-yl]amino]-5-oxopentanoic acid + H2O
Mass and charge balanced.
Compounds:
- dimethylarsinous acid (MNXM17303; chebi:23808), C2H7AsO, charge 0, SMILES C[As](C)O
- H(+) (MNXM1; mnx:PROTON), H, charge 1, SMILES [H+]
- glutathione (MNXM490899; chebi:57925), C10H16N3O6S, charge -1, SMILES [NH3+][C@@H](CCC(=O)N[C@@H](CS)C(=O)NCC(=O)[O-])C(=O)[O-]
- (2S)-2-amino-5-[[(2R)-1-(carboxymethylamino)-3-(dimethylarsinothio)-1-oxopropan-2-yl]amino]-5-oxopentanoic acid (MNXM48772; chebi:94295), C12H22AsN3O6S, charge 0, SMILES C[As](C)SC[C@H](NC(=O)CC[C@H](N)C(=O)O)C(=O)NCC(=O)O
- H2O (WATER; mnx:WATER), H2O, charge 0, SMILES [H]O[H]

The same reaction in each source database:
- MetaCyc RXN-22324: dimethylarsinous acid + glutathione => dimethylarsino-glutathione + H2O
